A lipid-related gene of Homo sapiens (LIPID MAPS Proteome Database).

EC Number: 5.3.3.2
Catalytic Activity: Isopentenyl diphosphate = dimethylallyl diphosphate.
Cofactor: Name=Mg(2+); Xref=ChEBI:CHEBI:18420; Evidence= ; Note=Binds 1 Mg(2+) ion per subunit. ;
Function: Catalyzes the 1,3-allylic rearrangement of the homoallylic substrate isopentenyl (IPP) to its highly electrophilic allylic isomer, dimethylallyl diphosphate (DMAPP)
Pathway: Isoprenoid biosynthesis; dimethylallyl diphosphate biosynthesis; dimethylallyl diphosphate from isopentenyl diphosphate: step 1/1.
Similarity: Belongs to the IPP isomerase type 1 family
Similarity: Contains 1 nudix hydrolase domain
Subcellular Location: Peroxisome
Tissue Specificity: Detected in skeletal muscle
KEGG pathways: C5 isoprenoid biosynthesis, mevalonate pathway; Metabolic pathways; Terpenoid backbone biosynthesis
BioCyc pathways: mevalonate pathway I; superpathway of cholesterol biosynthesis; superpathway of geranylgeranyldiphosphate biosynthesis I (via mevalonate); trans, trans-farnesyl diphosphate biosynthesis
Reactome pathways: Cholesterol biosynthesis; Metabolism; Metabolism of lipids and lipoproteins
GO function: hydrolase activity (IEA); isopentenyl-diphosphate delta-isomerase activity (IDA); metal ion binding (IEA)
GO process: cholesterol biosynthetic process (TAS); dimethylallyl diphosphate biosynthetic process (IEA); isopentenyl diphosphate metabolic process (IDA); isoprenoid biosynthetic process (IDA); small molecule metabolic process (TAS)
GO component: cytosol (TAS); peroxisome (IDA)
Domains: Isopentenyl-diphosphate delta-isomerase, type 1; NUDIX hydrolase domain; NUDIX hydrolase domain-like

Name of this entry: IDI2, isopentenyl-diphosphate delta isomerase 2 (Homo sapiens).